SRGAP3-AS4 (Homo sapiens): relations recorded in Comparative Toxicogenomics Database

SRGAP3-AS4 is affected by propofol [PMID 35238236].